enabled by zp2.L Xenopus
Organism: Xenopus laevis
Type: Gene Ontology causal activity model
Gene products: zp2.L

Activities:
1. activity of zp2.L [protein binding: PMID 38490181]
   part of: prevention of polyspermy [PMID 38490181]